Pathway figure: The therapeutic effects and mechanisms of AC009 in colorectal cancer (CRC) cell treatment
Paper: Novel Antrodia cinnamomea Extract Reduced Cancer Stem-Like Phenotype Changes and Resensitized KRAS-Mutant Colorectal Cancer via a MicroRNA-27a Pathway. Tsung-Jen Lin, et al. Cancers (Basel). 2019 Nov;11(11):1657. PMC6896121, F8

Caption: The therapeutic effects and mechanisms of AC009 in colorectal cancer (CRC) cell treatment. After Antrodia cinnamomea (AC) extract AC009 treatment, CRC cells may undergo apoptosis through the caspase-3- and caspase-9-dependent signaling pathways and further downregulate the Bcl-2 expression. In addition, AC009 also caused cell-cycle arrest in CRC cell treatment. AC009 also promoted miRNA-27a expression and further inhibition of KRAS expression. Then, p-Erk, which is a downstream protein of KRAS signaling pathway, was also downregulated and further caused the cancer stem cell (CSC) markers to decrease after AC009 treatment in CRC.
